MNXR169387: violacein synthase

Reaction: NADH + 2 H(+) + 2 O2 + protoviolaceinate = CO2 + violacein + NAD(+) + 2 H2O
Mass and charge balanced.
EC numbers: 1.14.13.224 (violacein synthase)

The same reaction in each source database:
- Rhea 49720: protoviolaceinate + NADH + 2 O2 + 2 H(+) = violacein + CO2 + NAD(+) + 2 H2O
